7-ethoxycoumarin
Homo sapiens, Comparative Toxicogenomics Database, MeSH C017299

Interactions in context:
- CYP2E1 protein results in increased metabolism of 7-ethoxycoumarin (PMID 18385292)
